Regulon: CelR regulon
Species: Streptomyces griseus subsp. griseus NBRC 13350
Database: RegPrecise 3
Biological process: Cellobiose utilization
Effector: Cellobiose
Regulator family: LacI
Regulator locus tag: SGR_4739
Regulog: CelR - Streptomycetaceae
Regulator type: Transcription factor
Regulation mode: repressor
Size: 11 genes in 6 operons
Method: comparative genomics reconstruction; positions are relative to the first gene's start codon

Regulated operons:
- gunA. Site: GTGTGGGAGCGCTCCCAGAT at -334 (score 6.2). Genes: gunA (SGR_199): Endoglucanase A (EC 3.2.1.4).
- cebE-cebF-cebG. Site: GCATGGGAGCGCTCCCACTC at -124 (score 6.3). Genes: cebE (SGR_4735): Cellobiose specific ABC transporter, substrate-binding protein; cebF (SGR_4736): Cellobiose specific ABC transporter, permease protein 1; cebG (SGR_4737): Cellobiose specific ABC transporter, permease protein 2.
- cebE-cebF-cebG-bglC2. Site: ATTTGAGAGCGCTCTCAAGG at -55 (score 5.5). Genes: cebE (SGR_3212): Cellobiose specific ABC transporter, substrate-binding protein; cebF (SGR_3213): Cellobiose specific ABC transporter, permease protein 1; cebG (SGR_3214): Cellobiose specific ABC transporter, permease protein 2; bglC2 (SGR_3215): Beta-glucosidase (EC 3.2.1.21).
- bglC2. Site: CCCAGGGAGCGCTCCCACAT at -18 (score 5.7). Genes: bglC2 (SGR_4738): Beta-glucosidase (EC 3.2.1.21).
- celA2. Site: GATTGGGAGCGCTCCCACAG at -33 (score 6.3). Genes: celA2 (SGR_2445): Endoglucanase (EC 3.2.1.4).
- celR. Site: TCTTGGGAGCGCTCCCAATA at -109 (score 6.2). Genes: celR (SGR_4739): Cellobiose utilization transcriptional regulator CelR, LacI family.
